Mitochondrial gene expression
Organism: Mus musculus. WikiPathways WP1263.
This pathway was inferred from Homo sapiens pathway WP391(r29742)] with a 60% conversion rate.
Classified as: mitochondrial transcription pathway

Numerous nuclear-encoded genes co-ordinate the expression of genes encoded on the mitochondrial genome.

Steps of the pathway (the order is not curated; it follows the arrows of the diagram):
1. Pprc1 leads to Nrf1
2. cAMP leads to PKA
3. PKA leads to Creb1
4. Creb1 leads to Ppargc1a
5. Ppargc1a leads to Nrf1
6. Ppargc1a leads to Gabpa
7. Ppargc1a leads to Gabpb2
8. Ppargc1a leads to Esrra
9. Ppargc1b leads to Nrf1
10. Tfb1m -- Tfam
11. Tfam -- Tfb2m
12. Tfam -- Polrmt
13. Ca²⁺ leads to Camk4
14. Ca²⁺ leads to Ppp3ca
15. Camk4 leads to Creb1
16. Ppp3ca leads to Ppargc1a
17. Myef2 leads to Ppargc1a

Also drawn, without a connecting line: Hcfc1; Mterfd1 (Mterf3); Sp1; cGMP

Gene products (19): Tfam, Hcfc1, Tfb1m, Tfb2m, Pprc1, Mterf3, Mterf1a, Gabpa, Polrmt, Esrra, Nrf1, Gabpb2, Sp1, Ppargc1a, Ppargc1b, Myef2, Camk4, Creb1, Ppp3ca

Small molecules: cGMP (PubChem-compound 24316), cAMP (HMDB0000058), Ca²⁺ (PubChem-compound 271)

References:
- Scarpulla RC (2008) Transcriptional paradigms in mammalian mitochondrial biogenesis and function. Physiol Rev. PMID 18391175